One subsystem of OptFlux repository model Arabidopsis_core_model, a genome-scale metabolic model of Arabidopsis thaliana: 124 reactions.

- Sulfate [cytosol] <=> Sulfate [chloroplast]. SO4 diffusion, no gene assigned.
- Nitrite [cytosol] => Nitrite [chloroplast]. NO2 transporter, no gene assigned.
- ADP [chloroplast] + Orthophosphate [chloroplast] + ATP [cytosol] => ATP [chloroplast] + ADP [cytosol] + Orthophosphate [cytosol]. Nucleotide transporter, no gene assigned.
- ADP [cytosol] + Orthophosphate [cytosol] + ATP [mitochondrion] => ATP [cytosol] + ADP [mitochondrion] + Orthophosphate [mitochondrion]. ADP/ATP carrier, no gene assigned.
- Adenosine 5-phosphate [chloroplast] => Adenosine 5-phosphate [cytosol]. Brittle1 protein transporter, no gene assigned.
- NAD+ [cytosol] + Adenosine 5-phosphate [chloroplast] <=> NAD+ [chloroplast] + Adenosine 5-phosphate [cytosol]. NAD transporter, no gene assigned.
- ADP [chloroplast] => ADP [cytosol]. Brittle1 protein transporter, no gene assigned.
- ATP [chloroplast] => ATP [cytosol]. Brittle1 protein transporter, no gene assigned.
- ADP [chloroplast] + NAD+ [cytosol] <=> ADP [cytosol] + NAD+ [chloroplast]. NAD transporter, no gene assigned.
- 3-Phosphoglycerate [chloroplast] + Orthophosphate [cytosol] <=> Orthophosphate [chloroplast] + 3-Phosphoglycerate [cytosol]. TP/Pi translocator, no gene assigned.
- Glyceraldehyde 3-phosphate [chloroplast] + Orthophosphate [cytosol] <=> Orthophosphate [chloroplast] + Glyceraldehyde 3-phosphate [cytosol]. TP/Pi translocator, no gene assigned.
- Dihydroxyacetone phosphate [chloroplast] + Orthophosphate [cytosol] <=> Orthophosphate [chloroplast] + Dihydroxyacetone phosphate [cytosol]. TP/Pi translocator, no gene assigned.
- Orthophosphate [chloroplast] + Phosphoenolpyruvate [cytosol] => Orthophosphate [cytosol] + Phosphoenolpyruvate [chloroplast]. PEP/Pi translocator, no gene assigned.
- Glycolate [chloroplast] => Glycolate [cytosol]. GCA/GCEA shuffle, no gene assigned.
- Glycolate [cytosol] <=> Glycolate [peroxisome]. GCA diffusion, no gene assigned.
- Glycerate [cytosol] => Glycerate [chloroplast]. GCA/GCEA shuffle, no gene assigned.
- Orthophosphate [chloroplast] + Glucose 6-phosphate [cytosol] => Glucose 6-phosphate [chloroplast] + Orthophosphate [cytosol]. G6P exporter, no gene assigned.
- Glucose [chloroplast] => Glucose [cytosol]. Glc transporter, no gene assigned.
- Maltose [chloroplast] => Maltose [cytosol]. Mas exporter, no gene assigned.
- Ribose [cytosol] => Ribose [chloroplast]. Polyol transporter 5, no gene assigned.
- Orthophosphate [mitochondrion] + Succinate [cytosol] <=> Orthophosphate [cytosol] + Succinate [mitochondrion]. Dicarboxylate carrier, no gene assigned.
- Citrate [mitochondrion] + Succinate [cytosol] <=> Succinate [mitochondrion] + Citrate [cytosol]. Di-/ri-carboxylate carrier, no gene assigned.
- Citrate [mitochondrion] + alpha-Ketoglutarate, 2-Oxoglutarate [cytosol] <=> alpha-Ketoglutarate, 2-Oxoglutarate [mitochondrion] + Citrate [cytosol]. Di-/ri-carboxylate carrier, no gene assigned.
- Malate [cytosol] + Citrate [mitochondrion] <=> Malate [mitochondrion] + Citrate [cytosol]. Di-/ri-carboxylate carrier, no gene assigned.
- Oxaloacetate [cytosol] + Citrate [mitochondrion] <=> Oxaloacetate [mitochondrion] + Citrate [cytosol]. Di-/ri-carboxylate carrier, no gene assigned.
- Oxaloacetate [cytosol] + Isocitrate [mitochondrion] <=> Oxaloacetate [mitochondrion] + Isocitrate [cytosol]. Di-/ri-carboxylate carrier, no gene assigned.
- Oxaloacetate [cytosol] + cis-Aconitate [mitochondrion] <=> Oxaloacetate [mitochondrion] + cis-Aconitate [cytosol]. Di-/ri-carboxylate carrier, no gene assigned.
- cis-Aconitate [mitochondrion] + alpha-Ketoglutarate, 2-Oxoglutarate [cytosol] <=> alpha-Ketoglutarate, 2-Oxoglutarate [mitochondrion] + cis-Aconitate [cytosol]. Di-/ri-carboxylate carrier, no gene assigned.
- Isocitrate [mitochondrion] + alpha-Ketoglutarate, 2-Oxoglutarate [cytosol] <=> alpha-Ketoglutarate, 2-Oxoglutarate [mitochondrion] + Isocitrate [cytosol]. Di-/ri-carboxylate carrier, no gene assigned.
- Malate [cytosol] + Isocitrate [mitochondrion] <=> Malate [mitochondrion] + Isocitrate [cytosol]. Di-/ri-carboxylate carrier, no gene assigned.
- Malate [cytosol] + Orthophosphate [mitochondrion] <=> Orthophosphate [cytosol] + Malate [mitochondrion]. Dicarboxylate carrier, no gene assigned.
- Malate [cytosol] + cis-Aconitate [mitochondrion] <=> Malate [mitochondrion] + cis-Aconitate [cytosol]. Di-/ri-carboxylate carrier, no gene assigned.
- cis-Aconitate [mitochondrion] + Succinate [cytosol] <=> Succinate [mitochondrion] + cis-Aconitate [cytosol]. Di-/ri-carboxylate carrier, no gene assigned.
- Isocitrate [mitochondrion] + Succinate [cytosol] <=> Succinate [mitochondrion] + Isocitrate [cytosol]. Di-/ri-carboxylate carrier, no gene assigned.
- Fumarate [mitochondrion] + Succinate [cytosol] => Succinate [mitochondrion] + Fumarate [cytosol]. SCA/Fum carrier, no gene assigned.
- GABA, 4-Aminobutyrate [cytosol] <=> GABA, 4-Aminobutyrate [mitochondrion]. B0,+-type amino acid transporter 1, no gene assigned.
- Proline [cytosol] => Proline [mitochondrion]. Pro uniporter, no gene assigned.
- 1-Pyrroline-5-carboxylate [chloroplast] => 1-Pyrroline-5-carboxylate [cytosol]. P5C exporter, no gene assigned.
- 1-Pyrroline-5-carboxylate [mitochondrion] => 1-Pyrroline-5-carboxylate [cytosol]. P5C exporter, no gene assigned.
- Fumarate [chloroplast] => Fumarate [cytosol]. Fum exporter, no gene assigned.
- Homocysteine [chloroplast] => Homocysteine [cytosol]. H-Cys exporter, no gene assigned.
- Orotate [mitochondrion] => Orotate [cytosol]. ORO exporter, no gene assigned.
- Dihydroorotate [chloroplast] => Dihydroorotate [cytosol]. DHO shuffle, no gene assigned.
- Dihydroorotate [cytosol] => Dihydroorotate [mitochondrion]. DHO shuffle, no gene assigned.
- O2, oxygen [cytosol] <=> O2, oxygen [chloroplast]. O2 diffusion, no gene assigned.
- O2, oxygen [cytosol] <=> O2, oxygen [mitochondrion]. O2 diffusion, no gene assigned.
- O2, oxygen [cytosol] <=> O2, oxygen [peroxisome]. O2 diffusion, no gene assigned.
- CO2, carbon dioxide [cytosol] <=> CO2, carbon dioxide [chloroplast]. CO2 diffusion, no gene assigned.
- CO2, carbon dioxide [cytosol] <=> CO2, carbon dioxide [mitochondrion]. CO2 diffusion, no gene assigned.
- H2O, water [cytosol] <=> H2O, water [chloroplast]. H2O diffusion, no gene assigned.
- H2O, water [cytosol] <=> H2O, water [mitochondrion]. H2O diffusion, no gene assigned.
- H2O, water [cytosol] <=> H2O, water [peroxisome]. H2O diffusion, no gene assigned.
- H+, proton [cytosol] <=> H+, proton [peroxisome]. Proton diffusion, no gene assigned.
- Asparagine [cytosol] <=> H+, proton [peroxisome] + Asparagine [peroxisome]. Asn diffusion, no gene assigned.
- Glutamine [cytosol] <=> H+, proton [peroxisome] + Glutamine [peroxisome]. Gln diffusion, no gene assigned.
- Ammonia [cytosol] <=> Ammonia [chloroplast]. NH4 diffusion, no gene assigned.
- Ammonia [cytosol] <=> Ammonia [mitochondrion]. NH4 diffusion, no gene assigned.
- Hydrogen sulfide [cytosol] <=> Hydrogen sulfide [chloroplast]. H2S diffusion, no gene assigned.
- Hydrogen sulfide [cytosol] <=> Hydrogen sulfide [mitochondrion]. H2S diffusion, no gene assigned.
- Acetate [cytosol] <=> Acetate [chloroplast]. AC diffusion, no gene assigned.
- Acetate [cytosol] <=> Acetate [mitochondrion]. AC diffusion, no gene assigned.
- Pyruvate [cytosol] <=> Pyruvate [chloroplast]. Pyr diffusion, no gene assigned.
- Pyruvate [cytosol] <=> Pyruvate [mitochondrion]. Pyr diffusion, no gene assigned.
- Pyruvate [cytosol] <=> Pyruvate [peroxisome]. Pyr diffusion, no gene assigned.
- Glycerate [cytosol] <=> Glycerate [peroxisome]. GCEA diffusion, no gene assigned.
- Oxaloacetate [cytosol] <=> Oxaloacetate [peroxisome]. OAA diffusion, no gene assigned.
- alpha-Ketoglutarate, 2-Oxoglutarate [cytosol] <=> alpha-Ketoglutarate, 2-Oxoglutarate [peroxisome]. KG diffusion, no gene assigned.
- Aspartate [cytosol] <=> Aspartate [peroxisome]. Asp diffusion, no gene assigned.
- Cysteine [cytosol] <=> Cysteine [peroxisome]. Cys diffusion, no gene assigned.
- Glycine [cytosol] <=> Glycine [peroxisome]. Gly diffusion, no gene assigned.
- Methionine [cytosol] <=> Methionine [peroxisome]. Met diffusion, no gene assigned.
- Proline [cytosol] <=> Proline [peroxisome]. Pro diffusion, no gene assigned.
- Alanine [chloroplast] => Alanine [cytosol]. Ala exporter, no gene assigned.
- Alanine [cytosol] <=> Alanine [mitochondrion]. B0,+-type amino acid transporter 1, no gene assigned.
- Alanine [cytosol] <=> Alanine [peroxisome]. Ala diffusion, no gene assigned.
- Arginine [chloroplast] => Arginine [cytosol]. Arg exporter, no gene assigned.
- Arginine [cytosol] <=> Arginine [mitochondrion]. B0,+-type amino acid transporter 1, no gene assigned.
- Arginine [cytosol] + Histidine [mitochondrion] => Arginine [mitochondrion] + Histidine [cytosol]. Basic amino acid carriers, no gene assigned.
- Histidine [cytosol] <=> Histidine [peroxisome]. His diffusion, no gene assigned.
- Histidine [cytosol] => Histidine [mitochondrion]. His importer, no gene assigned.
- Arginine [cytosol] + Lysine [mitochondrion] => Arginine [mitochondrion] + Lysine [cytosol]. Basic amino acid carriers, no gene assigned.
- Lysine [cytosol] <=> Lysine [mitochondrion]. B0,+-type amino acid transporter 1, no gene assigned.
- Lysine [cytosol] <=> Lysine [peroxisome]. Lys diffusion, no gene assigned.
- Arginine [cytosol] <=> Arginine [peroxisome]. Arg diffusion, no gene assigned.
- Asparagine [cytosol] => H+, proton [chloroplast] + Asparagine [chloroplast]. Asn importer, no gene assigned.
- H+, proton [chloroplast] + 5-Phosphoribosyl 1-pyrophosphate [chloroplast] => 5-Phosphoribosyl 1-pyrophosphate [cytosol]. PRPP exporter, no gene assigned.
- Asparagine [cytosol] => Asparagine [mitochondrion]. Asn importer, no gene assigned.
- Histidine [chloroplast] => Histidine [cytosol]. His exporter, no gene assigned.
- Isoleucine [chloroplast] => Isoleucine [cytosol]. Ile exporter, no gene assigned.
- Isoleucine [cytosol] <=> Isoleucine [peroxisome]. Ile diffusion, no gene assigned.
- Isoleucine [cytosol] => Isoleucine [mitochondrion]. Ile importer, no gene assigned.
- Leucine [chloroplast] => Leucine [cytosol]. Leu exporter, no gene assigned.
- Leucine [cytosol] <=> Leucine [peroxisome]. Leu diffusion, no gene assigned.
- Leucine [cytosol] => Leucine [mitochondrion]. Leu importer, no gene assigned.
- Lysine [chloroplast] => Lysine [cytosol]. Lys exporter, no gene assigned.
- Methionine [cytosol] => Methionine [chloroplast]. Met importer, no gene assigned.
- Methionine [cytosol] => Methionine [mitochondrion]. Met importer, no gene assigned.
- Phenylalanine [chloroplast] => Phenylalanine [cytosol]. Phe exporter, no gene assigned.
- Phenylalanine [cytosol] <=> Phenylalanine [peroxisome]. Phe diffusion, no gene assigned.
- Phenylalanine [cytosol] => Phenylalanine [mitochondrion]. Phe importer, no gene assigned.
- Proline [cytosol] => Proline [chloroplast]. Pro importer, no gene assigned.
- Serine [chloroplast] => Serine [cytosol]. Ser exporter, no gene assigned.
- Serine [cytosol] <=> Serine [peroxisome]. Ser diffusion, no gene assigned.
- Serine [cytosol] => Serine [mitochondrion]. Ser importer, no gene assigned.
- Serine [mitochondrion] + Glycine [cytosol] => Glycine [mitochondrion] + Serine [cytosol]. Gly/Ser shuffle, no gene assigned.
- Threonine [chloroplast] => Threonine [cytosol]. Thr exporter, no gene assigned.
- Threonine [cytosol] <=> Threonine [peroxisome]. Thr diffusion, no gene assigned.
- Threonine [cytosol] => Threonine [mitochondrion]. Thr importer, no gene assigned.
- Tryptophan [chloroplast] => Tryptophan [cytosol]. Trp exporter, no gene assigned.
- Tryptophan [cytosol] <=> Tryptophan [peroxisome]. Trp diffusion, no gene assigned.
- Tryptophan [cytosol] => Tryptophan [mitochondrion]. Trp importer, no gene assigned.
- Tyrosine [chloroplast] => Tyrosine [cytosol]. Tyr exporter, no gene assigned.
- Tyrosine [cytosol] <=> Tyrosine [peroxisome]. Tyr diffusion, no gene assigned.
- Tyrosine [cytosol] => Tyrosine [mitochondrion]. Tyr importer, no gene assigned.
- Valine [chloroplast] => Valine [cytosol]. Val exporter, no gene assigned.
- Valine [cytosol] <=> Valine [peroxisome]. Val diffusion, no gene assigned.
- Valine [cytosol] => Valine [mitochondrion]. Val importer, no gene assigned.
- Malate [chloroplast] + alpha-Ketoglutarate, 2-Oxoglutarate [cytosol] => Malate [cytosol] + alpha-Ketoglutarate, 2-Oxoglutarate [chloroplast]. Dicarboxylate transporter, no gene assigned.
- Malate [cytosol] + Glutamate [chloroplast] => Malate [chloroplast] + Glutamate [cytosol]. Dicarboxylate transporter, no gene assigned.
- Glutamate [cytosol] <=> Glutamate [mitochondrion]. B0,+-type amino acid transporter 1, no gene assigned.
- Glutamate [mitochondrion] + Proline [cytosol] => Glutamate [cytosol] + Proline [mitochondrion]. Pro/Glu antiporter, no gene assigned.
- Glutamate [cytosol] <=> Glutamate [peroxisome]. Glu diffusion, no gene assigned.
- Glutamate [cytosol] => Glutamate [chloroplast]. Glu importer, no gene assigned.
- Malate [cytosol] <=> Malate [peroxisome]. Mal diffusion, no gene assigned.

Subsystem: transport